UROD: innate immunity interactions
Curated in InnateDB. Organism: Homo sapiens.

ELANE interacts with UROD (physical association). two hybrid, PMID 19506020